Organism: Escherichia coli K-12 MG1655
EC: 4.2.1.82
General function: Involved in metabolic process
Specific function: Specific function unknown

## Gene Ontology
Function: catalytic activity
Process: metabolic process

## References
PMID 9278503, PMID 7610040, PMID 16738553

Protein: Uncharacterized protein yjhG (yjhG, b4297, UniProt P39358)